Terpenoid biosynthesis in Glycyrrhiza glabra (Licorice)

Class: Secondary metabolite biosynthesis

Member: Beta-amyrin synthase, gene bAS1, UniProt Q9MB42, EC 5.4.99.39
  (S)-2,3-epoxysqualene => beta-amyrin [RHEA:31007] PMID:11510484
  Evidence for the pathway: experimental (PMID:11510484)
